Organism: Homo sapiens
Specific function: Renders cells highly sensitive to the activation by cytokines and lipopolysaccharide (LPS).
Domains: LRR_8 (PF13855)

## Associated metabolites
Lipopolysaccharide

## Gene Ontology
Biological process: positive regulation of response to cytokine stimulus
Cellular component: integral to plasma membrane

## References
PMID 14702039, PMID 12975309, PMID 12767927

Protein: Leucine-rich repeat-containing protein 70 (gene LRRC70, UniProt Q7Z2Q7, HMDBP13814); also called Synleurin